RBM17 (RNA binding motif protein 17)
Homo sapiens, PhosphoSitePlus regulatory sites

Protein type: RNA splicing; RNA-binding; Spliceosome
UniProt: Q96I25

Modified sites with a known effect (9):
- S48 phosphorylation: KSQRTKQsTVLAPVI | function: molecular association, regulation; phosphorylation | process: RNA splicing, inhibited; cell motility, induced | other binding: RNA (disrupted) | note: induced cell invasion, enhanced Cortactin phosphorylation at ERK-dependent sites | PMID 23519612
- S62 phosphorylation: IDLKRGGsSDDRQIV | function: molecular association, regulation; phosphorylation | process: cell motility, induced | other binding: RNA (disrupted) | note: induced cell invasion, enhanced Cortactin phosphorylation at ERK-dependent sites | PMID 23519612
- T71 phosphorylation: DDRQIVDtPPHVAAG | process: RNA splicing, induced; cell growth, inhibited; transcription, inhibited; cell adhesion, inhibited | note: upregulates EDA inclusion | PMID 22615491
- S202 phosphorylation: EEDSRPRsQSSKAAI | function: molecular association, regulation; phosphorylation | process: cell motility, induced; RNA stability, induced | other binding: RNA (disrupted) | note: induced cell invasion, enhanced Cortactin phosphorylation at ERK-dependent sites | PMID 23519612
- S204 phosphorylation: DSRPRSQsSKAAIPP | function: molecular association, regulation; phosphorylation | process: cell motility, induced; RNA stability, induced | other binding: RNA (disrupted) | note: induced cell invasion, enhanced Cortactin phosphorylation at ERK-dependent sites | PMID 23519612
- S222 phosphorylation: EEQDRPRsPTGPSNS | function: molecular association, regulation; phosphorylation | process: RNA splicing, inhibited; RNA splicing, induced; cell motility, induced; cell growth, inhibited; transcription, inhibited; cell adhesion, inhibited | other binding: RNA (disrupted) | note: induced cell invasion, enhanced Cortactin phosphorylation at ERK-dependent sites | PMID 22615491; 23519612
- S266 phosphorylation: QGLSTALsVEKTSKR | domain G-patch | function: molecular association, regulation; phosphorylation | process: RNA splicing, inhibited; cell motility, induced | other binding: RNA (disrupted) | note: induced cell invasion, enhanced Cortactin phosphorylation at ERK-dependent sites | PMID 23519612
- S288 phosphorylation: DATEKDAsKKSDSNP | function: molecular association, regulation; phosphorylation | process: cell motility, induced | other binding: RNA (disrupted) | note: induced cell invasion, enhanced Cortactin phosphorylation at ERK-dependent sites | PMID 23519612
- S291 phosphorylation: EKDASKKsDSNPLTE | function: molecular association, regulation; phosphorylation | process: cell motility, induced | other binding: RNA (disrupted) | note: induced cell invasion, enhanced Cortactin phosphorylation at ERK-dependent sites | PMID 23519612
